A KEGG ortholog group

[Functional classification]
- KEGG Orthology (KO) > Brite Hierarchies > Protein families: signaling and cellular processes > Exosome
- KEGG Orthology (KO) > Brite Hierarchies > RNA family > Non-coding RNAs
- Exosome > Exosomal RNA > Exosomal RNA of haemopoietic cells
- Exosome > Exosomal RNA > Exosomal RNA of renal carcinoma cells
- Non-coding RNAs > Small non-coding RNA > Micro RNA

The ortholog described above: microRNA 486
KEGG ortholog K17122
Symbol: MIR486

[Genes in model organisms]
- Homo sapiens (human): MIR486-2, MIR486-1
- Mus musculus (house mouse): Mir486

[References]
- Peng Y et al. Insulin growth factor signaling is regulated by microRNA-486, an underexpressed microRNA in lung cancer. Proc Natl Acad Sci U S A 110:15043-8 (2013) doi:10.1073/pnas.1307107110
